DUSP3: innate immunity interactions
Curated in InnateDB. Organism: Homo sapiens.

- DUSP3 interacts with ELAVL1 (physical association; DUSP3 rna). anti bait coimmunoprecipitation, epithelial cell, cervical cancer cell line, PMID 19322201